# SigG regulon

Organism: Bacillus subtilis 168
Source: DBTBS 4.1
Positions: relative to the transcription start

RNA polymerase sporulation-specific sigma factor (Sigma G). Control of transcription in the forespore at late stages of sporulation. Null mutations prevent activation of Sigma K. Inactive in a spoIIIA mutant.

Activated targets (82):
Operon csbX-bofC
  - bofC, bypass of forespore C, intercompartmental signaling factor: site ATAAAACGGTTAAGCAGTAGCCTCTTTGGTCAAACTAATCATAAACG at -42:+5, Gomez M & Cutting SM (1997): PE RG
Operon csgA-ybxH
  - csgA, sporulation-specific SASP protein: site ATTTTTCGCGTATGGATTTTCCCTATTTTAGCAAGCTATAGGGTAAAGATAGCA, Shchepetov M, et al. (1997): DB RG
  - ybxH, hypothetical protein
Operon dacF-spoIIAAB-sigF
  - dacF, D-alanyl-D-alanine carboxypeptidase (penicilin binding protein): site GGCGTATAAAACCATCACGCTTGGAAAAAATAAAAAGGAT at -37:+3, Schuch R & Piggot PJ (1994): DB RG OV
Operon exoA-ccpB
  - exoA, apurinic/apyrimidinic endonuclease: Salas-Pacheco JM, et al. (2005): NB RG DB
  - ccpB, transcriptional repressor of carbon supply (LacI family)
Operon gerAABC
  - gerAA, component of the GerA germination receptor: site CACAGTATATCATTTTTTTAACAGGAAAAGATAACCTCTAC at -39:+2, Feavers IM, et al. (1990): RG PE
  - gerAB, component of the germination receptor GerA; putative transporter
  - gerAC, component of the germination receptor GerA
Operon gerBABC
  - gerBA, component of germinant receptor B: site TTTTCCTCGATAAGAATAATTCTCCTTTTTTGATACAAATTAATAAAAACCGTC at -43:+11, Corfe BM, et al. (1994): PE
  - gerBB, component of germinant receptor B
  - gerBC, lipoprotein component of the germination receptor B
- gerD, lipoprotein factor mediating clustering of germination proteins: site GTTATGTATAATTCCAAACAGATGAATCATATTAAAGGTAAGACAAGTATGTGAAAGGA at -39:+20, Kemp EH, et al. (1991): RG DB OV PE RO
Operon gerKACB
  - gerKA, spore germination receptor subunit: site TAATGCATAATCTCAATTTTAAAAGGAAGAATATGAGAAAACGACAAGGAAAGG at -42:+12, Igarashi T & Setlow P (2006): 5'-RACE-PCR, RT-PCR, DB OV DP
  - gerKC, spore germination receptor subunit
  - gerKB, spore germination receptor subunit
Operon glcU-gdh
  - glcU, glucose uptake protein: site TTCCGGCGAATAATCACAACAATTCCAGCCAAAATAACAGCAAATAC at -40:+7, Rather PN & Moran CP Jr (1988): PE, promoter mutation
  - gdh, forespore glucose 1-dehydrogenase
- gpr, spore germination protease: site TTTAGCATGATTTATTCAGCAAATGGCAACAATATAGGTACT at -39:+3, Sussman MD & Setlow P (1991): RG PE DB OV, in-vitro transcription
- rsfA: Juan Wu L, et al. (2000): RG DB OV
Operon spoIIGA-sigE-sigG
  - sigG, RNA polymerase sporulation-specific sigma factor (sigma-G): site GCAGTGCATATTTTTCCCACCCAAGGAGATACTTAACGTTGTACAGCAGCTCCTGTAGG at -40:+19, Sun DX, et al. (1991): PE RG
Operon sleB-ypeB
  - sleB, spore germination cortex-lytic enzyme: site AAAGAGTGTATAAAAATAACCTCGTTACAGAAAATACGATTACACTT at -41:+6, Moriyama R, et al. (1999): NB PE HB DB
  - ypeB
Operon splAB
  - splA, TRAP-like transcriptional negative regulator of spore photoproduct lyase: site TTTTTTTCATAAGTAAGGGTATAGAAGGACACAATAACATGGCT at -40:+4, Pedraza-Reyes M, et al. (1994): RG DB OV PE RO; Pedraza-Reyes M, et al. (1997): SDM RG
  - splB, spore photoproduct (thymine dimer) lyase: site TACAACTCATATCCTTTCCGCCTAGTGAGAAAAGTAACGTTAGTA at -41:+4, Pedraza-Reyes M, et al. (1994): RG DB OV PE; Pedraza-Reyes M, et al. (1997): DB RG OV
- spoIVB, regulatory membrane-associated serine protease: site CAGTTATAAATAAGCCGTCAGAAGGCAAAATTAAATGATGTA at -39:+3, Gomez M, et al. (1996): PE DB RG
Operon spoVAABCDEF-lysA
  - spoVAA, stage V sporulation protein AA: site GATGAATGAGAACAAAATCGAACCACATACTACATATATAACCACCGAAAGATGGTGA at -37:+21, Moldover B, et al. (1991): PE; Sun DX, et al. (1989): DB RG
- spoVT, transcriptional regulator of sporulation / germination: site GGTGTATATTACATTTGATGTGACGGATACTAATTTCAAG at -37:+3, Bagyan I, et al. (1996): RG DB OV PE
- sspA, small acid-soluble spore protein (alpha-type SASP): site TTCTGAATGAAGCCATGTGTTTTGACACATTCTATACTCACAAGGAGGTGA at -39:+12, Nicholson WL, et al. (1989): PE RO, nuclease protection
- sspB, small acid-soluble spore protein (beta-type SASP): site CTCCGCATGATTTTCCGGCCATTTTAACATAATACGTAGTAACAAGC at -40:+7, Fajardo-Cavazos P, et al. (1991): PE, promoter mutations, RG; Nicholson WL, et al. (1989): PE RO
- sspC, small acid-soluble spore protein (alpha/beta-type SASP); SPbeta phage protein: site GCGTGTATAAATTAAAATAATCTCTCCATAATATGATTCAAACAAG at -39:+7, Nicholson WL, et al. (1989): nuclease protection, RO
- sspD, small acid-soluble spore protein (alpha/beta-type SASP): site GCCAGCATAAATAAACCCCGTATATTTCAAACTAAATACGCGTTAAG at -39:+8, Nicholson WL, et al. (1989): nuclease protection, RO
Operon yfhQ-fabL-sspE
  - sspE, small acid-soluble spore protein (gamma-type SASP): site AGAGGAATAGCTATACGATCACCTGCACATTCTAATGACCGTGGAGGTGA at -40:+10, Fajardo-Cavazos P, et al. (1991): PE, promoter mutations, RG; Nicholson WL, et al. (1989): PE, nuclease protection, RO; Sun DX, et al. (1989): RO, nuclease protection, SDS-PAGE, RG, RNAP purification, in-vitro transcription
- sspF, small acid-soluble spore protein (alpha/beta-type SASP): site TTTAACGAAAGTTCCATCTGATTTAACAAAAGATAAAACAGTCACATATTA at -39:+12, Stephens MA, et al. (1984): S1 DP RG DB
Operon acoR-sspH
  - sspH, small acid-soluble spore protein: site TAAAGCATACTTCCTTCAGGAAATGGAAACGTTATGTATTGA at -40:+2, Cabrera-Hernandez A, et al. (1999): PE RG
- sspI, small acid-soluble spore protein: site AGAACAGCACATAATAAACCAGGTGCAGGGTTAGAATATACGTATTA at -43:+4, Cabrera-Hernandez A & Setlow P (2000): PE; site ACATGATGTTATTATATCGCAAGAACAGCACATAATAAACCAGGTGC at -43:+4, Cabrera-Hernandez A & Setlow P (2000): PE
- sspJ, small acid-soluble spore protein: site TATCCCGCATAATTTTTCAGGAAAAAGGCATCTTAAACATGTA at -40:+3, Bagyan I, et al. (1998): DB OV PE RG
- sspK, small acid-soluble spore protein: site TAACGCTTTATTACGTGGTGTTCTCCATATACTAACCTTACGTCTTC at -41:+6, Cabrera-Hernandez A & Setlow P (2000): PE
- sspL, small acid-soluble spore protein: site AAAAGAATTAAATCTTGATCATTGGTTCATCCTAATGGCGAGGTGAAC at -39:+9, Cabrera-Hernandez A, et al. (1999): PE RG DB OV
- sspM, small acid-soluble spore protein: site AAAAATTGTATGATCCTCCTCATTAATGCAAACGATACTTGTGAGGA at -41:+6, Cabrera-Hernandez A & Setlow P (2000): PE
Operon sspN-tlp
  - sspN, small acid-soluble spore protein: site GTATTCATGTTTACCCCTCCTTTTGAGAAACCTATCTGTTGAGGAGGGATAAA at -40:+13, Cabrera-Hernandez A, et al. (1999): PE DB OV RG
  - tlp
Operon sspOP
  - sspO, small acid-soluble spore protein: site GCTCTCTCATATAACACAATAAAAGAAGCCATATTATGATTGAGGTGAT at -41:+8, Cabrera-Hernandez A & Setlow P (2000): PE
  - sspP, small acid-soluble spore protein
Operon ybaK-cwlD
  - ybaK, hypothetical protein: site AATTCGGGCATTGTTTCATCATCCAAACCTCAAAATAATCGGTAAAA at -42:+5, Sekiguchi J, et al. (1995): PE NB DB
  - cwlD, N-acetylmuramoyl-L-alanine amidase
- yckD, hypothetical protein: site TTATGCATAAAAAATACAAGGCAGCAAAACATATGAAAAATAGGATTGGAGGAATAAAATGGATG at -35:+30, Wang S, et al. (2006): AR, Race-PCR
- ydfR, conserved membrane protein of unknown function: site GACAGAATGAACCGACTGCCTTTCGGATATATTAAATTGCGATTGGCCGGAAGAAAAGCCAATCCCATG at -40:+29, Wang S, et al. (2006): AR, Race-PCR
- ydfS, hypothetical protein: site CGAACAATATTTTTGGTATAGATGGATATATTAAGCCAAACAATGATAGCA at -37:+14, Wang S, et al. (2006): AR, Race-PCR
- yfjS: Fukushima T, et al. (2002): RG NB
Operon yfkED
  - yfkD, hypothetical protein: Kuwana R, et al. (2002): SDS-PAGE, RG
- yhcN, putative germination lipoprotein: site TTTGCATGCATAATTAAAGCCAGTTAGAAAAACCTATAAGTAAAGTG at -40:+7, Bagyan I, et al. (1998): PE DB OV RG
- yhcQ, putative spore coat protein: site TTCTGCATAATACACGGCAGACTGACACAAAATACAGCTGATCTGAAAAAAAAGGAGGAATTCGGTTTG at -39:+30, Wang S, et al. (2006): AR, Race-PCR
- yhcV, putative CBS containing enzyme (sporulation-/ germination-related): site CCCTTTTTAAACGGCTCGTGTCTGAACATACTAATGATTGAAAGGGGTGCTGACAATG at -39:+19, Kuwana R, et al. (2002): SDS-PAGE, RG; Wang S, et al. (2006): AR, Race-PCR
- yisY, putative acyl hydrolase or peroxidase: Kuwana R, et al. (2002): SDS-PAGE, RG
Operon yitGF
  - yitG, putative efflux transporter: site CGCTGAATAAACGAAGCCATCAGGGACATTCTAAGCAGAAGAAAAGGAGTGTGCTCTGAGATG at -40:+23, Wang S, et al. (2006): AR, Race-PCR
  - yitF, putative enolase superfamily enzyme (isomerase / dehydratase)
Operon ykvUV
  - ykvV: site AAGGATGATAAAGGAACAGCAGGGGCAAGCTAATTGAAAAGC at -33:+9, Imamura D, et al. (2004): NB PE RG, immunoblot analysis
- ylaJ, putative germination lipoprotein: Kuwana R, et al. (2002): SDS-PAGE, RG
Operon yndDEF
  - yndD, spore germination receptor subunit: site ACGAACATAAAAAATAGGTATACGGGAAAAATAATCCTATTAGAGA at -38:+8, Wang S, et al. (2006): AR, Race-PCR
  - yndE, putative spore germination integral inner membrane protein
  - yndF, putative spore germination lipoprotein
- yoaR, putative factor for cell wall maintenance or synthesis: site AAATACATCAAAGGATAAGCGGCTGTTCATACTAATGATTGGGAGGTAAACCGACTTATG at -40:+20, Wang S, et al. (2006): AR, Race-PCR
- yozQ, putative sporulation protein: site AAGTGCATGAATACCTGCCCAACAGACAGAATAAGAAGAGTTGATATT at -38:+10, Wang S, et al. (2006): AR, Race-PCR
- ypzA, putative spore coat protein: site GGTACATAAATTTCAAAAAAACTCTGCAAAATAATGGCGGAGGTGTTTTTTGTG at -38:+16, Wang S, et al. (2006): AR, Race-PCR
Operon yqfSU
  - yqfS: site AGCCTGGGTATAAAAAGAAAATGAGCTATGAGATGGAGAAAATCA at -40:+5, Urtiz-Estrada N, et al. (2003): PE NB RT-PCR
  - yqfU, putative integral inner membrane protein
Operon yraGF-adhB-yraED
  - yraG, putative spore coat protein: site TTCTGTATGCTTCAACTTCATTTCGGGAAATGTAACGTTGATAAAAGGAGGTTACATCAATATG at -39:+25, Wang S, et al. (2006): AR, Race-PCR
  - yraF, putative spore coat protein
  - adhB, putative oxidoreductase (involving bacillithiol)
  - yraE, putative spore coat protein
  - yraD, putative spore coat protein
- yrrD, hypothetical protein: site CATCGTATGAGTCTAAGGCGCAAAGCAAAACCTAAGCCTGTTCAACAAAAGGTG at -39:+15, Wang S, et al. (2006): AR, Race-PCR
- yteA, putative regulatory protein: site TTATGAAAGTTCTCAGGCGATCTGTTCATACTAAAGGTATGCATCACAGAGAAACGAGGCGATCACATTG at -38:+32, Wang S, et al. (2006): AR, Race-PCR
- yuzA, hypothetical protein: site GCATGTATAGATTCTCCAATATGTCACAATCTATAACTGTTTTAATAATTCATGGAGGAGGTTGCAAAACATG at -38:+35, Wang S, et al. (2006): AR, Race-PCR
- yvaB: site GACAGAATAATCATTATGCATCTGTATGATAATAATTGATGTGTGATTTTTAAAAACGAAAGGGCTGGTAAAAATG at -38:+38, Wang S, et al. (2006): AR, Race-PCR
- yvdP: Kuwana R, et al. (2002): SDS-PAGE, RG
- yvdQ, hypothetical protein: site GAAACATAAATGTTCCTCCGCTTGGGCACGTTATGAAATGTGCAATATTGAATATGGGAGGAGAATGAGCATG at -39:+34, Wang S, et al. (2006): AR, Race-PCR
Operon sacB-yveBA
  - yveA: site AGCGGTATTCTCTGTTACATATTGGGCATTGTAAGGAATATAAGG at -39:+6, Wang S, et al. (2006): AR, Race-PCR
Operon ctpB
  - yvjB: site GATTACATGAAATCTCCATCCTTTACATATACTATCTCTAGGTTTTGGTAAAG at -39:+14, Wang S, et al. (2006): AR, Race-PCR
- ywhE: site TTCTGCGATGTTTAAAAACGATCTTTTTTTCTCATAATAGTAGAAA at -42:+4, Pedersen LB, et al. (2000): RG PE
- yxeD, hypothetical protein: site GACGGAATTTCTTTTCATTCAAGTTGCATGATAATACCGACTCACGTCAATCGATACATGGAGGGATCATTCATG at -39:+36, Wang S, et al. (2006): AR, Race-PCR

Regulator gene: RNA polymerase sporulation-specific sigma factor (sigma-G)
Consensus sequence: GHATR(-35), GG-CATXHTA(-10)
